Curated chemical-gene interactions, Comparative Toxicogenomics Database
Organism: Danio rerio

The compound results in increased expression of mRNA:
- fosab, g6pc1a.1, igfbp1b, man2b2 (PMID 32454074)

The compound results in decreased expression of mRNA:
- aoc1, chia.3 (PMID 32454074)

Effects on cell and tissue processes:
- the compound results in increased lipid droplet formation, in Liver (PMID 32454074)

Compound: Josamycin (MeSH D015570)
